A glycan

[Properties]
- Mass: 1156
- Composition: (GlcA)3 (GlcNAc)3

Name of this glycan: (GlcA)3 (GlcNAc)3
KEGG glycan G01183
